# SczA regulon

Organism: Streptococcus pneumoniae TIGR4
Source: RegPrecise 3
Regulator type: Transcription factor
Regulation mode: repressor
Size: 2 genes in 2 operons
Method: comparative genomics reconstruction; positions are relative to the first gene's start codon

Regulated operons:
Operon czcD
  Site: TGTTCAGAACTGAATA at -104 (score 5.8)
  czcD (SP_1857): Cobalt-zinc-cadmium resistance protein CzcD
Operon sczA
  Site: TATTCAGTTCTGAACA at -35 (score 5.8)
  sczA (SP_1858): Zinc stress response transcriptional regulator SczA, TetR family

Biological process: Zinc resistance
Effector: Zinc ion, (Zn2+)
Regulator family: TetR
Regulator locus tag: SP_1858
Regulog: SczA - Streptococcaceae
